Reaction: L-Cysteine + Cyanide <-> Hydrogen sulfide + 3-Cyano-L-alanine (SABIO-RK)

Caenorhabditis elegans: cysteine synthase (EC 2.5.1.47), cysl-3 (O01592). Source: Biochemical properties of nematode O-acetylserine(thiol)lyase paralogs imply their distinct roles in hydrogen sulfide homeostasis (PMID 24100226).
  - Cyanide + L-Cysteine => Hydrogen sulfide + 3-Cyano-L-alanine; cofactor Pyridoxal phosphate; rate law Michaelis-Menten; recombinant; pH 8.5, 25 °C; concentration(L-Cysteine) 0.001 to 0.01 M, kcat 1 ± 0.1 s^-1, concentration(unknown compound) 0.001 mg/ml, specific enz. activity 5e-06 to 2.667e-05 mol s^-1 g^-1, concentration(Cyanide) 0.01 M, concentration(Pyridoxal phosphate) 0.001 M
  - Cyanide + L-Cysteine => Hydrogen sulfide + 3-Cyano-L-alanine; cofactor Pyridoxal phosphate; rate law Michaelis-Menten; recombinant; pH 8.5, 25 °C; concentration(unknown compound) 0.001 mg/ml, Km(Cyanide) 0.0024 ± 0.0004 M, kcat/Km(Cyanide) 400 M^-1 s^-1, concentration(Cyanide) 0.001 to 0.01 M, concentration(Pyridoxal phosphate) 0.001 M, Hill coefficient(Cyanide) 1.5 ± 0.3, kcat 1 ± 0.1 s^-1, concentration(L-Cysteine) 0.01 M
Caenorhabditis elegans: cysteine synthase (EC 2.5.1.47), cysl-2 (O45679). Source: Biochemical properties of nematode O-acetylserine(thiol)lyase paralogs imply their distinct roles in hydrogen sulfide homeostasis (PMID 24100226).
  - L-Cysteine + Cyanide => 3-Cyano-L-alanine + Hydrogen sulfide; cofactor Pyridoxal phosphate; rate law Michaelis-Menten; recombinant; pH 8.5, 25 °C; concentration(Pyridoxal phosphate) 0.001 M, Km(L-Cysteine) 0.0012 ± 0.0002 M, concentration(Cyanide) 0.01 M, specific enz. activity 0.001917 mol s^-1 g^-1, concentration(L-Cysteine) 0.001 to 0.01 M, concentration(unknown compound) 0.001 mg/ml, Hill coefficient(L-Cysteine) 1 ± 0.2, kcat 69 ± 4.2 s^-1, kcat/Km(L-Cysteine) 5.75e+04 M^-1 s^-1
  - L-Cysteine + Cyanide => Hydrogen sulfide + 3-Cyano-L-alanine; cofactor Pyridoxal phosphate; rate law Michaelis-Menten; recombinant; pH 8.5, 25 °C; concentration(unknown compound) 0.001 mg/ml, Hill coefficient(Cyanide) 1.1 ± 0.2, concentration(Cyanide) 0.001 to 0.01 M, kcat/Km(Cyanide) 8.63e+04 M^-1 s^-1, kcat 69 ± 4.2 s^-1, Km(Cyanide) 0.0008 ± 0.0001 M, concentration(L-Cysteine) 0.01 M, concentration(Pyridoxal phosphate) 0.001 M
  - L-Cysteine + Cyanide => 3-Cyano-L-alanine + Hydrogen sulfide; cofactor Pyridoxal phosphate; recombinant; pH 8.5, 25 °C; Hill coefficient(L-Cysteine) 0.7 ± 0.1, Kd(L-Cysteine) 0.0029 ± 0.001 M, concentration(L-Cysteine) 0 to 0.02 M, concentration(unknown compound) 0.0005 mg/ml
Caenorhabditis elegans: cysteine synthase (EC 2.5.1.47), cysl-1 (Q93244). Source: Biochemical properties of nematode O-acetylserine(thiol)lyase paralogs imply their distinct roles in hydrogen sulfide homeostasis (PMID 24100226).
  - Cyanide + L-Cysteine => 3-Cyano-L-alanine + Hydrogen sulfide; cofactor Pyridoxal phosphate; rate law Michaelis-Menten; recombinant; pH 8.5, 25 °C; concentration(Cyanide) 0.01 M, specific enz. activity 5e-06 to 2.667e-05 mol s^-1 g^-1, concentration(unknown compound) 0.001 mg/ml, kcat 0.2 ± 0.1 s^-1, concentration(Pyridoxal phosphate) 0.001 M, concentration(L-Cysteine) 0.001 to 0.01 M
  - Cyanide + L-Cysteine => 3-Cyano-L-alanine + Hydrogen sulfide; cofactor Pyridoxal phosphate; rate law Michaelis-Menten; recombinant; pH 8.5, 25 °C; concentration(Cyanide) 0.001 to 0.01 M, kcat 0.2 ± 0.1 s^-1, concentration(unknown compound) 0.001 mg/ml, Km(Cyanide) 0.0093 ± 0.0019 M, Hill coefficient(Cyanide) 1.4 ± 0.3, concentration(L-Cysteine) 0.01 M, kcat/Km(Cyanide) 0 M^-1 s^-1, concentration(Pyridoxal phosphate) 0.001 M
Spinacia oleracea: L-3-cyanoalanine synthase (EC 4.4.1.9), CYSK (P32260). Source: Cysteine synthase (O-acetylserine (thiol) lyase) substrate specificities classify the mitochondrial isoform as a cyanoalanine synthase (PMID 10948226).
  - Cyanide + L-Cysteine => Hydrogen sulfide + 3-Cyano-L-alanine; tissue leaf; rate law Hill Cooperativity; pH 9.8, 26 °C; Hill constant(Cyanide) 6.896 ± 0.126, Km(Cyanide) 0.000337 M, Vmax 3.35e-12 mol/s, Km(Cyanide) 0.6192 M, Vmax 5.128e-11 mol/s, Hill coefficient(Cyanide) 0.482 ± 0.006, concentration(Cyanide) 0 to 0.2 M, concentration(L-Cysteine) 0.001 M
  - L-Cysteine + Cyanide => Hydrogen sulfide + 3-Cyano-L-alanine; tissue leaf; rate law Substrate inhibition; pH 9.8, 26 °C; Km(L-Cysteine) 0.000201 ± 2.7e-05 M, concentration(L-Cysteine) 0 to 0.012 M, Ki(L-Cysteine) 0.002113 ± 0.000148 M, concentration(Cyanide) 0.003 M, concentration(unknown compound) 0.02 to 0.03 mg/ml
Spinacia oleracea: L-3-cyanoalanine synthase (EC 4.4.1.9), Q00834. Source: Cysteine synthase (O-acetylserine (thiol) lyase) substrate specificities classify the mitochondrial isoform as a cyanoalanine synthase (PMID 10948226).
  - Cyanide + L-Cysteine => 3-Cyano-L-alanine + Hydrogen sulfide; tissue leaf; rate law Hill Cooperativity; pH 9.8, 26 °C; Vmax 4.183e-12 mol/s, Hill constant(Cyanide) 9.901 ± 0.247, Km(Cyanide) 0.000381 M, Vmax 3.923e-11 mol/s, concentration(L-Cysteine) 0.001 M, Hill coefficient(Cyanide) 0.491 ± 0.06, concentration(Cyanide) 0 to 0.2 M, Km(Cyanide) 0.2403 M
  - Cyanide + L-Cysteine => 3-Cyano-L-alanine + Hydrogen sulfide; tissue leaf; rate law Substrate inhibition; pH 9.8, 26 °C; concentration(Cyanide) 0.003 M, Km(L-Cysteine) 0.000108 ± 1.1e-05 M, concentration(unknown compound) 0.02 to 0.03 mg/ml, Ki(L-Cysteine) 0.002074 ± 9.8e-05 M, concentration(L-Cysteine) 0 to 0.012 M
Spinacia oleracea: L-3-cyanoalanine synthase (EC 4.4.1.9), CYSC (Q43153). Source: Cysteine synthase (O-acetylserine (thiol) lyase) substrate specificities classify the mitochondrial isoform as a cyanoalanine synthase (PMID 10948226).
  - Cyanide + L-Cysteine => Hydrogen sulfide + 3-Cyano-L-alanine; tissue leaf; rate law Michaelis-Menten; pH 9.8, 26 °C; Km(Cyanide) 3.1e-05 M, Hill coefficient(Cyanide) 1.031 ± 0.02, Vmax 2.443e-11 mol/s, concentration(Cyanide) 0 to 0.2 M, Hill constant(Cyanide) 0.0318 ± 0.0025, concentration(L-Cysteine) 0.001 M
  - Cyanide + L-Cysteine => 3-Cyano-L-alanine + Hydrogen sulfide; tissue leaf; rate law Substrate inhibition; pH 9.8, 26 °C; concentration(L-Cysteine) 0 to 0.012 M, concentration(Cyanide) 0.00075 M, Ki(L-Cysteine) 0.005219 ± 0.000304 M, Km(L-Cysteine) 0.000409 ± 1.9e-05 M, concentration(unknown compound) 0.002 mg/ml